Automatic matches of the figure's words to Homo sapiens gene names (unchecked): CYP11A1, INHA, EDNRA, ECE1, AKAP5, BHLHE40, ADCY2, TES, HSD3B1, EDN1, CDH2, NR5A1, STAR, BEX2, NGFR, LHCGR, NCAM1, MGST1, LSS, FGFR2, INSL3, NEDD9, NR4A1, ID2, AKAP12, FASN, HES1, GPAM, ABCA1, ARFGAP3, ID1, BNIP3, PTGS2, TGM2, ID3, CCL20, ADAMTS4, RND1, CCL5, NOS2, SHBG, DHCR24, SERPINB2, FOXO4, MYB, KLF4, IL6, FBLN2, VCAN, SERPINE1, VEGFA, HMGCS1, ADAMTS1, ZBTB16, TLR6, PLAT, SERPINE2, MMP1, SNAI2, PLAUR, CRYAB, HPGD, CLEC3B, IL1B, SERPINA3, KRT18, MRC2, LTBP2, TM4SF1, LDHA, FBLN5, ANGPTL4, PLAGL1

Caption: IPA-generated gene network linking 88 of 445 genes shown by microarray analysis to be significantly (P < 0.01) up- (blue) or down- (red) regulated >twofold in bovine TCs in response to BMP6 treatment. Note the node centered on NR5A1 (SF-1) linking INSL3, INHA, CYP17A1, and several other components of the steroidogenic pathway that were heavily down-regulated by BMP6 (green highlight). To aid clarity dashed lines indicating indirect interactions have been excluded.
Paper: Functional link between bone morphogenetic proteins and insulin-like peptide 3 signaling in modulating ovarian androgen production. Claire Glister, et al. Proc Natl Acad Sci U S A. 2013 Apr 9;110(15):E1426-E1435. PMC3625357, Fig. 11
Pathway figure: IPA-generated gene network linking 88 of 445 genes shown by microarray analysis to be significantly (P < 0.01) up- (blue) or down- (red) regulated >twofold in bovine TCs in response to BMP6 treatment
